Organism: Arabidopsis thaliana
Assembly: Heteroheptamer

Components:
LSM4 (Sm-like protein LSM4, UniProt F4K4E3), 1 copy
LSM2 (Sm-like protein LSM2, UniProt Q1H595), 1 copy
LSM8 (Sm-like protein LSM8, UniProt Q8VYI0), 1 copy
LSM5 (Sm-like protein LSM5, UniProt Q9FKB0), 1 copy
LSM3A (Sm-like protein LSM3A, UniProt Q9LMN4), 1 copy
LSM6A (Sm-like protein LSM6A, UniProt Q9M1Z3), 1 copy
LSM7 (Sm-like protein LSM7, UniProt Q9SI54), 1 copy

Evidence: biological system reconstruction evidence based on inference from background scientific knowledge used in manual assertion (ECO:0005547)
References: PMID 23221597, PMID 23620288, PMID 28482101

Complex: LSM2-8 complex, variant LSM3A-LSM6A
Complex Portal accession: CPX-1309

A ringshaped protein complex that selectively binds to snRNAs and to unspliced transcripts localized within the nucleus. In the U6 snRNP spliceosome machinery stabilises U6 small nuclear RNA (U6 snRNA) to ensure the efficiency and accuracy of constitutive and alternative splicing of selected pre-mRNAs depending on the environmental conditions. Loss of LMS8 leads to a range of severe developmental abnormalities.

Gene Ontology: mRNA splicing, via spliceosome (GO:0000398); Lsm2-8 complex (GO:0120115); nucleus (GO:0005634); U6 snRNA binding (GO:0017070)